Mechano-regulated cell–cell signaling in the context of cardiovascular tissue engineering
Mechano-regulated cell–cell signaling in the context of cardiovascular tissue engineering. Cansu Karakaya, et al. Biomech Model Mechanobiol. 2022;21(1):5-54. PMC8807458, F3

The effects of mechanical stimuli on cell–cell signaling pathways in ECs and VSMCs a the Notch signaling pathway where a Jagged ligand from the EC binds to a Notch receptor on the VSMC, resulting in the translocation of NICD to the nucleus. In the EC strain downregulates Notch expression, while shear stress can either up- or downregulate the expression of Notch, Dll, and Jagged. In the VSMC, strain downregulates the expression of both Notch and Jagged. b) the TGF-β signaling pathway where the TGF-β ligand binds to the TGF-β receptor and activates canonical SMAD or noncanonical (dashed arrow) cascades. Shear stress and strain upregulate TGF-β1 release from ECs, and strain upregulates TGF-β1 release from VSMCs to create an autocrine feedback (created with BioRender.com)

Candidate Homo sapiens genes, from OCR of the figure and alias matching: SMAD2, SMAD3, SMAD4
